Pathway figure: Proposed pathway of bioactivation during NZB metabolism by human liver microsomes and the cyanide trapping strategy
Paper: Liquid chromatography–tandem mass spectrometry metabolic profiling of nazartinib reveals the formation of unexpected reactive metabolites. Ali S. Abdelhameed, et al. R Soc Open Sci. 2019 Aug;6(8):190852. PMC6731747, S10
